Upstream kinases and redox-sensitive phosphatases in NFKB activation
Basic Principles and Emerging Concepts in the Redox Control of Transcription Factors. Regina Brigelius-Flohé, et al. Antioxid Redox Signal. 2011 Oct 15;15(8):2335-2381. PMC3166203, FIG. 12

Upstream kinases and redox-sensitive phosphatases in NF-κB activation. Upon binding of stimuli to their receptors, which can be RTKs, TLRs or TNFRs, PI3-kinase is recruited to the membrane and binds to RTKs via its Src homolog-2 (SH2) domain to autophosphorylated tyrosines (), to TLR via direct interaction with the receptor and MyD88 [reviewed in ref. ()], and to TNFR via riboflavin kinase (). Once localized at the membrane, the p110 catalytic subunit of PI3K phosphorylates phosphatidylinositol-4,5-bisphosphate (PIP2) at the 3′ position of its inositol residue forming PIP3. PIP3 recruits Akt and phosphoinositide-dependent protein kinase-1 (PDK1), the latter phosphorylating Akt at T308 and S493 in the regulatory domain. Akt thus activated phosphorylates multiple downstream targets one of them being IKKβ. Other IKKβ phosphorylating enzymes are TAK1, activated in the canonical pathway, and mitogen-activated protein kinase (MAPK) kinase kinase-3 (MEKK3), which can be activated by G-protein-coupled receptors (GPCR). PPs counteracting the involved kinases are the dual substrate phosphatases PP2A and PP2C. PP2A has been shown to colocalize with Akt and this way inhibits PDK1 action. It also reverses MEKK3 activation. PP2Cβ reverses Akt-catalyzed IKK phosphorylation and PP2Cη-2 de-phosphorylates TAK1-phosphorylated IKK. The lipid phosphatases PTEN and Src homology-2 (SH2)-domain-containing inositide phosphatase (SHIP-1) reverse the PI3K signal by removing the phosphate groups at position 3′ (phosphatase and tensin homologue [PTEN]) or 5′ (SHIP-1). All phosphatases in the scheme can be inactivated by oxidative modification of cysteine residues. The oxidizing signal comes from NADPH oxidase (NOX) enzymes that are also activated by receptor-bound PI3K there producing the inositol phospholipid products to which phagocytic oxidase (phox) subunits can bind (, ).

Possible Homo sapiens genes, matched automatically to the figure's text: TNF, PI3, PDK1, PTEN
